Pathway figure: RNA-sequencing of peripheral blood circular RNAs in Parkinson disease
Paper: RNA-sequencing of peripheral blood circular RNAs in Parkinson disease. Fancong Kong, et al. Medicine (Baltimore). 2021 Jun 11;100(23):e25888. PMC8202568, F6

Caption: Elevated genes enriched in pathways of Parkinson Disease. The red box represents 18 elevated genes in PD. The pathway information of PD is obtained from KEGG database. KEGG = the Kyoto Encyclopedia of Gene and Genomes pathway, PD = Parkinson disease.
